Organism: Desulfovibrio desulfuricans subsp. desulfuricans str. ATCC 27774
Source: RegPrecise 3
Regulator type: Transcription factor
Size: 4 genes in 2 operons
Method: comparative genomics reconstruction; positions are relative to the first gene's start codon

Regulated operons:
- Ddes_1846-Ddes_1847. Site: AAACATACTAGTTTAGTATTAAT at -196 (score 4.8). Genes: Ddes_1846: FAD-dependent pyridine nucleotide-disulphide oxidoreductase; Ddes_1847: hypothetical protein.
- DVU1967-Ddes_0844. Sites: ATCATGAGTAAAGCAGTCTAAAT at -77 (score 4.7); AATTAGACGTATCAAGTATGGTA at -57 (score 4.6). Genes: DVU1967 (Ddes_0843): Transcriptional regulator, Rrf2 family; Ddes_0844: response regulator receiver protein.

Regulon: DVU1964/DVU1967 regulon
Regulator family: Rrf2
Regulator locus tag: Ddes_0843, Ddes_0842
Regulog: DVU1964/DVU1967 - Desulfovibrionales
